MTNR1B
Organism: Homo sapiens
Protein name: Melatonin receptor type 1B

Ligands in cell-cell communication lists:
AANAT (Serotonin N-acetyltransferase): listed by Baccin 2019 (via LIANA), CellTalkDB, LIANA consensus, LRdb, NicheNet v1, NicheNet v2, OmniPath ligrecextra, Ramilowski 2015, connectomeDB2020, iTALK; secreted ligand; literature supported; stimulation; PMID 12943195
GNAI2 (Guanine nucleotide-binding protein G(i) subunit alpha-2): listed by Baccin 2019 (via LIANA), CellTalkDB, Cellinker (via LIANA), LIANA consensus, LRdb, OmniPath ligrecextra, Ramilowski 2015, connectomeDB2020, iTALK; plasma membrane ligand; literature supported; PMID 17215244, 17145710
COPA (Coatomer subunit alpha): listed by CellPhoneDB (via LIANA), LIANA consensus, NicheNet v1, NicheNet v2, Qiao 2014; predicted
ASMT (Acetylserotonin O-methyltransferase): listed by HPMR (via LIANA), OmniPath ligrecextra; PMID 26484897
Melatonin (made or released through ASMT): listed by CellChatDB v2, CellPhoneDB v5; Melatonin signalling; non-protein signaling; Signaling by Melatonin; ligand-receptor; PMID 26484897
11-beta-Hydroxyandrosterone-3-glucuronide: listed by MetaLinksDB; metabolite pred_bind; score 895; metabolite binding
AGT (Angiotensinogen): listed by NicheNet v1; predicted
ANXA1 (Annexin A1): listed by NicheNet v1; predicted
APLN (Apelin): listed by NicheNet v1; predicted
APP (Amyloid-beta precursor protein): listed by NicheNet v1; predicted
C3 (Complement C3): listed by NicheNet v1; predicted
C5 (Complement C5): listed by NicheNet v1; predicted
CCL19 (C-C motif chemokine 19): listed by NicheNet v1; predicted
CCL20 (C-C motif chemokine 20): listed by NicheNet v1; predicted
CCL21 (C-C motif chemokine 21): listed by NicheNet v1; predicted
CCL25 (C-C motif chemokine 25): listed by NicheNet v1; predicted
CCL27 (C-C motif chemokine 27): listed by NicheNet v1; predicted
CCL28 (C-C motif chemokine 28): listed by NicheNet v1; predicted
CCL5 (C-C motif chemokine 5): listed by NicheNet v1; predicted
CDH11 (Cadherin-11): listed by NicheNet v1; predicted
CDH13 (Cadherin-13): listed by NicheNet v1; predicted
CDH4 (Cadherin-4): listed by NicheNet v1; predicted
CORT (Cortistatin): listed by NicheNet v1; predicted
CXCL10 (C-X-C motif chemokine 10): listed by NicheNet v1; predicted
CXCL11 (C-X-C motif chemokine 11): listed by NicheNet v1; predicted
CXCL12 (Stromal cell-derived factor 1): listed by NicheNet v1; predicted
CXCL13 (C-X-C motif chemokine 13): listed by NicheNet v1; predicted
CXCL16 (C-X-C motif chemokine 16): listed by NicheNet v1; predicted
CXCL2 (C-X-C motif chemokine 2): listed by NicheNet v1; predicted
CXCL3 (C-X-C motif chemokine 3): listed by NicheNet v1; predicted
CXCL5 (C-X-C motif chemokine 5): listed by NicheNet v1; predicted
CXCL6 (C-X-C motif chemokine 6): listed by NicheNet v1; predicted
CXCL9 (C-X-C motif chemokine 9): listed by NicheNet v1; predicted
FLNA (Filamin-A): listed by Cellinker (via LIANA)
GAL (Galanin peptides): listed by NicheNet v1; predicted
GMFB (Glia maturation factor beta): listed by NicheNet v1; predicted
HEBP1 (Heme-binding protein 1): listed by NicheNet v1; predicted
INSL5 (Insulin-like peptide INSL5): listed by NicheNet v1; predicted
IRS4 (Insulin receptor substrate 4): listed by Cellinker (via LIANA)
KNG1 (Kininogen-1): listed by NicheNet v1; predicted
LRPAP1 (Alpha-2-macroglobulin receptor-associated protein): listed by NicheNet v1; predicted
Melatonin: listed by MEBOCOST; metabolite receptor; PMID 28708046, 19651812, 25132852, 25160745, 33220095, 31901302, 29590381, 26440713
NMS (Neuromedin-S): listed by NicheNet v1; predicted
NMU (Neuromedin-U): listed by NicheNet v1; predicted
NPB (Neuropeptide B): listed by NicheNet v1; predicted
NPW (Neuropeptide W): listed by NicheNet v1; predicted
NPY (Pro-neuropeptide Y): listed by NicheNet v1; predicted
PDYN (Proenkephalin-B): listed by NicheNet v1; predicted
PENK (Proenkephalin-A): listed by NicheNet v1; predicted
PF4 (Platelet factor 4): listed by NicheNet v1; predicted
PMCH (Pro-MCH): listed by NicheNet v1; predicted
PNOC (Prepronociceptin): listed by NicheNet v1; predicted
POMC (Pro-opiomelanocortin): listed by NicheNet v1; predicted
PPBP (Platelet basic protein): listed by NicheNet v1; predicted
PPY (Pancreatic polypeptide prohormone): listed by NicheNet v1; predicted
PTGS2 (Prostaglandin G/H synthase 2): listed by NicheNet v1; predicted
PYY (Peptide YY): listed by NicheNet v1; predicted
RLN3 (Relaxin-3): listed by NicheNet v1; predicted
SAA1 (Serum amyloid A-1 protein): listed by NicheNet v1; predicted
SST (Somatostatin): listed by NicheNet v1; predicted
TENM3 (Teneurin-3): listed by NicheNet v1; predicted
TPH1 (Tryptophan 5-hydroxylase 1): listed by Pavlicev 2017